Therapeutic Action of Autophagy in Gastric Cancer Managements: Novel Treatment Strategies and Pharmacological Interventions
Potential Therapeutic Action of Autophagy in Gastric Cancer Managements: Novel Treatment Strategies and Pharmacological Interventions. Md. Ataur Rahman, et al. Front Pharmacol. 2021;12:813703. PMC8834883, F1

Mechanism of the autophagic pathway. Autophagy initiates via the formation of a macromolecular assembly structure. PI3K-AKT and mTOR contribute to the formation of the phagophore assembly site (PAS). ULK1/2, ATG-13, Vps34, and beclin-1 complex activate phagophore formation, which creates nucleation elongation as a result of autophagosome formation. Mature autophagosome and lysosome bind to form autolysosome formation. Eventually, autolysosomes are degraded via acid hydrolases, thereby releasing nutrients as well as recycling metabolites.

Text mining of the figure suggests these Homo sapiens genes: MTOR, ATG3, ATG7, ATG5, ATG12, ATG13, ULK1, ULK2
Text mining of the figure suggests these Mus musculus genes: Mtor, Atg3, Atg7, Atg5, Atg12, Atg13, Ulk1, Ulk2
